artemisin
Homo sapiens, Comparative Toxicogenomics Database, MeSH C075875

Artemisin results in decreased activity of protein:
- CYP1A2 (PMID 16261361)
